Organism: Rickettsia prowazekii (strain Madrid E)

Sub-pathway: 5-amino-1-(5-phospho-D-ribosyl)imidazole-4-carboxamide from 5-amino-1-(5-phospho-D-ribosyl)imidazole-4-carboxylate
Step 1 of 2: Phosphoribosylaminoimidazole-succinocarboxamide synthase, gene purC (RP220), UniProt O05946, EC 6.3.2.6
  5-amino-1-(5-phospho-D-ribosyl)imidazole-4-carboxylate + L-aspartate + ATP = (2S)-2-[5-amino-1-(5-phospho-beta-D-ribosyl)imidazole-4-carboxamido]succinate + ADP + phosphate + 2 H(+) [RHEA:22628]

Pathway: IMP biosynthesis via de novo pathway (purine metabolism) in Rickettsia prowazekii (strain Madrid E).
